Organism: Homo sapiens
Source: miRTarBase
Content: experimentally tested microRNA to target interactions; genes are those of the organism named

Repressed targets with strong evidence (5):
- SLC1A5 (solute carrier family 1 member 5): ELISA, Immunofluorescence, Luciferase reporter assay, qRT-PCR, Western blotting (site TGTTACAACACCATGCTGGT); PMID 33294587
- CCN1 (cellular communication network factor 1): Microarray, qRT-PCR, Luciferase reporter assay, Western blot; PMID 24705102
- STAT3 (signal transducer and activator of transcription 3): Luciferase reporter assay, Western blotting, qRT-PCR, Flow cytometry; PMID 32077744
- EGFR (epidermal growth factor receptor): ELISA, Immunofluorescence, Luciferase reporter assay, qRT-PCR, Western blotting; PMID 33294587
- BIRC2 (baculoviral IAP repeat containing 2): Luciferase reporter assay, Western blotting (site GGAGTCTTGCTCGTGCTGGT); PMID 35571376

Weak evidence from HITS-CLIP, PMID 19536157 (3):
- ARL6IP4 (ARF like GTPase 6 interacting protein 4)
- ZNF154 (zinc finger protein 154)
- ZBTB39 (zinc finger and BTB domain containing 39)

Weak evidence from HITS-CLIP, PMID 23313552 (2):
- GID4 (GID complex subunit 4 homolog)
- PAK1IP1 (PAK1 interacting protein 1)

Weak evidence from HITS-CLIP, PMID 23824327 (14):
C3orf36, CCDC9B, CDC73, DHX33, FAM107A, GRIK3, ID3, MAGEF1, MTG1, NDUFA10, RAB4A, SUGT1, SYT6, TCEANC2

Weak evidence from HITS-CLIP, PMID 28735896 (1):
ZNF248

Weak evidence from PAR-CLIP, PMID 20371350 (2):
ZNF670, PRPF38A

Weak evidence from PAR-CLIP, PMID 21572407 (4):
ATXN7L3B, BRWD1, MBD4, TSNAX

Weak evidence from PAR-CLIP, PMID 22012620 (9):
- ADCY7 (adenylate cyclase 7)
- C21orf91 (chromosome 21 open reading frame 91)
- CALN1 (calneuron 1)
- FEZ2 (fasciculation and elongation protein zeta 2)
- KCNN1 (potassium calcium-activated channel subfamily N member 1)
- KIAA1210 (KIAA1210)
- KIF26B (kinesin family member 26B)
- MORF4L1 (mortality factor 4 like 1)
- ZNF223 (zinc finger protein 223)

Weak evidence from PAR-CLIP, PMID 22100165 (2):
- F5 (coagulation factor V)
- RD3 (RD3 regulator of GUCY2D)

Weak evidence from PAR-CLIP, PMID 22291592 (1):
ARHGEF28

Weak evidence from PAR-CLIP, PMID 23446348 (2):
- ABCC5 (ATP binding cassette subfamily C member 5)
- ALOX5AP (arachidonate 5-lipoxygenase activating protein)

Weak evidence from PAR-CLIP, PMID 23592263 (18):
- ATP6V0B (ATPase H+ transporting V0 subunit b)
- BCAM (basal cell adhesion molecule (Lutheran blood group))
- C2orf72 (chromosome 2 open reading frame 72)
- CALM2 (calmodulin 2)
- CSNK1E (casein kinase 1 epsilon)
- DPM2 (dolichyl-phosphate mannosyltransferase subunit 2, regulatory)
- DUSP2 (dual specificity phosphatase 2)
- GPX1 (glutathione peroxidase 1)
- PLEKHA1 (pleckstrin homology domain containing A1)
- SCD (stearoyl-CoA desaturase)
- SLC36A1 (solute carrier family 36 member 1)
- SLC39A9 (solute carrier family 39 member 9)
- SMU1 (SMU1 DNA replication regulator and spliceosomal factor)
- STX6 (syntaxin 6)
- STYX (serine/threonine/tyrosine interacting protein)
- TMEM214 (transmembrane protein 214)
- WBP2 (WW domain binding protein 2)
- ZNF34 (zinc finger protein 34)

Weak evidence from PAR-CLIP, PMID 23708386 (1):
- AATF (apoptosis antagonizing transcription factor)

Weak evidence from PAR-CLIP, PMID 24398324 (1):
PLAGL2

Weak evidence from PAR-CLIP, PMID 26701625 (8):
- ERRFI1 (ERBB receptor feedback inhibitor 1)
- FGFR1 (fibroblast growth factor receptor 1)
- HSP90AB1 (heat shock protein 90 alpha family class B member 1)
- IER2 (immediate early response 2)
- MAK (male germ cell associated kinase)
- MIDN (midnolin)
- PGAM4 (phosphoglycerate mutase family member 4)
- PLEKHM1 (pleckstrin homology and RUN domain containing M1)

Weak evidence from PAR-CLIP, PMID 27292025 (2):
ABCG8 RPL41

microRNA: hsa-miR-634
